The primary pathways of 1,5-InsP8 synthesis and metabolism
Rapid stimulation of cellular Pi uptake by the inositol pyrophosphate InsP8 induced by its photothermal release from lipid nanocarriers using a near infra-red light-emitting diode †Electronic supplementary information (ESI) available. See DOI: 10.1039/d0sc02144j . Zhenzhen Wang, et al. Chem Sci. 2020 Oct 7;11(37):10265-10278. PMC7891704, F1

. The primary pathways of 1,5-InsP8 synthesis and metabolism. The graphic incorporates a proposal, that the pathway for 1,5-InsP8 turnover comprises a predominantly cyclical interconversion of InsP6, 5-InsP7, 1,5-InsP8, and 1-InsP7. IP6K = inositol hexakisphosphate 5-kinase; PPIP5K = diphosphoinositol pentakisphosphate 1-kinase (this enzyme also possesses an active 1,5-InsP8 1-phosphatase activity); DIPP = diphosphoinositol polyphosphate phosphatase.

Text mining of the figure suggests these Homo sapiens genes: OFCC1, NUDT3, PPIP5K1, BMP8B, BMP8A
